Reaction: Rtotalcoa c + H2O = CoA + R total 2 position
Not balanced or not checked.

The same reaction in each source database:
- BiGG: Coenzyme A + H+ + R total 2 position = H2O H2O + Rtotal2coa c

Names: R group coenzyme a ligase

Source identifiers: BiGG ARTCOAL2_cho
MetaNetX MNXR151642
